Text mining of the figure suggests these Homo sapiens genes: TGFB1, MMP3, MMP9

Caption: Schematic of the model. Together with our previous study, we demonstrates a model of how PLGF affects metastasis of LC. LC cells not only produce PLGF to activate MMP3 through an autologous way via ERK/MAPK signaling pathway, but also secretes PLGF to polarize macrophages into TAM in a TGFβ-receptor-signaling-dependent manner, which subsequently activates MMP9 in TAM. Both MMP3 from LC cells and MMP9 from TAM enhance cancer metastasis.
Paper: Larynx carcinoma regulates tumor-associated macrophages through PLGF signaling. Xu Zhou, et al. Sci Rep. 2015;5:10071. PMC4650800, F5
Pathway figure: Larynx carcinoma regulates tumor-associated macrophages through PLGF signaling
